# Mepyramine
KEGG compound C11798
Also called: Pyrilamine

[Properties]
Formula: C17H23N3O
Exact mass: 285.1841
Mol weight: 285.38

[Comment]
Same as: D08183

[Cross-references]
CAS: 91-84-9
PubChem: 13962
ChEBI: 6762
PDB-CCD: Y5E[PDBj]
NIKKAJI: J4.645K
